NNK promotes migration and invasion of lung cancer cells through activation of c-Src/PKCι/FAK loop
NNK promotes migration and invasion of lung cancer cells through activation of c-Src/PKCι/FAK loop. Jie Shen, et al. Cancer Lett. ;318(1):106-113. PMC3288633, F6

NNK-induced migration and invasion of human lung cancer cells occurs through activation of the α7 nAChR/c-Src/PKCι/FAK signaling transduction pathway.
